Pathway: C4 acid pathway
Organism: Zea mays (Maize)

Class: Photosynthesis

Member: NADP-dependent malic enzyme, chloroplastic, gene MOD1, UniProt P16243, EC 1.1.1.40
  (S)-malate + NADP(+) => pyruvate + CO2 + NADPH [RHEA:18253] PMID:31235877
  oxaloacetate + H(+) = pyruvate + CO2 [RHEA:15641]
  Cofactors: Mg(2+), Mn(2+)
  Location: Plastid, chloroplast
Member: Pyruvate, phosphate dikinase regulatory protein, chloroplastic, gene PDRP1, UniProt Q195N6, EC 2.7.11.32, 2.7.4.27
  N(tele)-phospho-L-histidyl/L-threonyl-[pyruvate, phosphate dikinase] + ADP = N(tele)-phospho-L-histidyl/O-phospho-L-threonyl-[pyruvate, phosphate dikinase] + AMP + H(+) [RHEA:43692] PMID:21414960, PMID:2983615
  N(tele)-phospho-L-histidyl/O-phospho-L-threonyl-[pyruvate, phosphate dikinase] + phosphate + H(+) = N(tele)-phospho-L-histidyl/L-threonyl-[pyruvate, phosphate dikinase] + diphosphate [RHEA:43696] PMID:2983615
  Cofactors: Mg(2+)
  Regulation: Regulated by light/dark exposure.
  Location: Plastid, chloroplast stroma
Member: Phosphoenolpyruvate carboxylase 1, gene PEP1, UniProt P04711, EC 4.1.1.31
  oxaloacetate + phosphate = phosphoenolpyruvate + hydrogencarbonate [RHEA:28370]
  Cofactors: Mg(2+)
  Regulation: By light-reversible phosphorylation.
  Location: Cytoplasm
  Function: Through the carboxylation of phosphoenolpyruvate (PEP) it forms oxaloacetate, a four-carbon dicarboxylic acid source for the tricarboxylic acid cycle.
Member: Pyruvate, phosphate dikinase 1, chloroplastic, gene PPDK1, UniProt P11155, EC 2.7.9.1
  pyruvate + phosphate + ATP = phosphoenolpyruvate + AMP + diphosphate + H(+) [RHEA:10756] PMID:10683263, PMID:21414960, PMID:9038349
  Cofactors: Mg(2+)
  Regulation: Activated by light-induced dephosphorylation. Inhibited by dark-induced phosphorylation. Both reactions are catalyzed by PDRP1. Inactivated by cold due to the dissociation of the homotetramer. Independent of circadian regulation (PubMed:24710069).
  Location: Plastid, chloroplast. Cytoplasm
  Function: Formation of phosphoenolpyruvate, which is the primary acceptor of CO(2) in C4 and some Crassulacean acid metabolism plants.
